Relations of Homo sapiens BTD in HumanCyc, through Pathway Commons
Pathway Commons derived these pairs by rule from the database's reactions. Any PMIDs belong to those reactions, and may not test the pair.

BTD catalyses a step that precedes the step catalysed by CPS1 [PMID 6249820, 7248316]; GLUL [PMID 8551033, 9359847]; GMPR; GMPR2; GNPDA1; GNPDA2.
BTD controls consumption of biotin amide.
BTD controls production of ammonium; biotinate.